Network: GPI-anchor remodeling
KEGG network element N01860, Homo sapiens
Type: Reference

Definition:
G13150 -- PGAP1 >> PGAP5 >> PGAP3 >> PGAP2 -> G13046

Steps:
1) G13150 ((GlcN)1 (Ino(acyl)-P)1 (Man)3 (EtN)3 (P)3 (protein)1) is converted or moved to G13046 ((GlcN)1 (Man)3 (EtN)2 (P)2 (protein)1 (Ino-P)1) by PGAP1, then PGAP5 (MPPE1), then PGAP3, then PGAP2.

Metabolites:
G13150
G13046

Genes:
PGAP1; post-GPI attachment to proteins inositol deacylase 1 (GeneID 80055)
PGAP5; metallophosphoesterase 1 (GeneID 65258)
PGAP3; post-GPI attachment to proteins phospholipase 3 (GeneID 93210)
PGAP2; post-GPI attachment to proteins 2 (GeneID 27315)

Network maps:
GPI-anchor biosynthesis (nt06018)

Pathways:
Glycosylphosphatidylinositol (GPI)-anchor biosynthesis (hsa00563)

References:
Kinoshita T. Biosynthesis and biology of mammalian GPI-anchored proteins. Open Biol 10:190290 (2020) doi:10.1098/rsob.190290
